MNXR122656: RXN-9151.c

Reaction: trichloroethene (MNXM1198) + O2 (MNXM735438) + NADPH (MNXM738702) = H(+) (MNXM1) + dichloroacetate (MNXM5126) + NADP(+) (MNXM5) + chloride (MNXM735978)
Mass and charge balanced.
EC numbers: 1.21.1; 1.21.21.-

The same reaction in each source database:
- MetaCyc RXN-9151: 2,2-dichloroacetate + NADP+ + chloride + H+ <= trichloroethene + NADPH + dioxygen
- ModelSEED rxn25396 (RXN-9151.c): NADPH + O2 + TCE = NADP + H+ + Cl- + Dichloroacetate
